MNXR131828: beta-glucosidase

Reaction: D-glucose (MNXM1364061) + 4-hydroxymandelonitrile (MNXM97038) = dhurrin (MNXM3012) + H2O (WATER)
Mass and charge balanced.
Compounds:
- D-glucose (MNXM1364061; chebi:4167), C6H12O6, charge 0, SMILES OC[C@H]1OC(O)[C@H](O)[C@@H](O)[C@@H]1O
- 4-hydroxymandelonitrile (MNXM97038; chebi:18115), C8H7NO2, charge 0, SMILES N#CC(O)C1=CC=C(O)C=C1
- dhurrin (MNXM3012; chebi:27826), C14H17NO7, charge 0, SMILES N#C[C@@H](O[C@@H]1O[C@H](CO)[C@@H](O)[C@H](O)[C@H]1O)C1=CC=C(O)C=C1
- H2O (WATER; mnx:WATER), H2O, charge 0, SMILES [H]O[H]
EC numbers: 3.2.1.21 (beta-glucosidase)

The same reaction in each source database:
- SABIO-RK 13192: H2O + Dhurrin = D-Glucose + 4-Hydroxymandelonitrile
